# amylin
Type: peptide

Targets:
1. AMY1 receptor [CALCR|RAMP1] (agonist, full agonist; pEC50 9.0-9.7; human; PMID 24169554)
2. AMY2 receptor [CALCR|RAMP2] (agonist, full agonist; pEC50 8.3-9.1; human; PMID 24169554)
3. AMY3 receptor [CALCR|RAMP3] (agonist, full agonist; pEC50 8.9-9.6; human; PMID 24169554)
4. CT receptor [CALCR] (agonist, full agonist; pEC50 8.0-9.2; human; PMID 9487987, 10342886, 24169554)